EC 1.1.99.9: pyridoxine 5-dehydrogenase (BRENDA)
Synonyms: dehydrogenase, pyridoxol 5-, pyridoxal-5-dehydrogenase, pyridoxin 5-dehydrogenase, pyridoxine 5'-dehydrogenase, pyridoxine dehydrogenase, pyridoxol 5-dehydrogenase
MetaCyc pathways: vitamin B6 degradation II
KEGG pathways: Vitamin B6 metabolism

Protein in Arthrobacter sp.: Cr-7, inducible enzyme [Jong 1986]
Natural substrates and products in Arthrobacter sp.: pyridoxine + acceptor -> isopyridoxal + reduced acceptor (utilization of pyridoxine as sole source of carbon and nitrogen) [Jong 1986]
Substrates and products in Arthrobacter sp.: 4-deoxypyridoxine + acceptor -> 3-hydroxy-2-methylpyridine-5-carboxaldehyde + reduced acceptor (18% of activity with pyridoxine) [Jong 1986]; pyridoxal + acceptor -> 3-hydroxy-2-methylpyridine-4,5-dicarbaldehyde + reduced acceptor (29% of activity with pyridoxine) [Jong 1986]; pyridoxamine + acceptor -> 4-aminomethyl-5-formyl-2-methylpyridin-3-ol + reduced acceptor (27% of activity with pyridoxine) [Jong 1986]; pyridoxine + acceptor -> isopyridoxal + reduced acceptor (NAD+, NADP+) [Jong 1986]; pyridoxine + acceptor -> isopyridoxal + reduced acceptor (O2 or quinones) [Jong 1986]; pyridoxine + acceptor -> isopyridoxal + reduced acceptor (acceptor: 2,6-dichlorophenolindophenol) [Jong 1986]; pyridoxine + O2 <=> isopyridoxal + H2O2 [Jong 1986]
Cofactors in Arthrobacter sp.: FAD (flavoprotein, FAD-dependent) [Jong 1986]
Inhibitors (-) in Arthrobacter sp.: 4-pyridoxic acid [Jong 1986]; Cu2+ [Jong 1986]; Dithionitrobenzoic acid [Jong 1986]; Hg2+ [Jong 1986]; Isopyridoxal [Jong 1986]; N-ethylmaleimide [Jong 1986]; Ni2+ [Jong 1986]; p-chloromercuribenzoate [Jong 1986]; pyridoxal [Jong 1986]; pyridoxamine [Jong 1986]; sulfhydryl reagents [Jong 1986]; Zn2+ [Jong 1986]
KM in Arthrobacter sp.: 0.18 mM for pyridoxine [Jong 1986]; 0.28 mM for O2 [Jong 1986]
kcat in Arthrobacter sp.: 22 s-1 for pyridoxine (acceptor O2) [Jong 1986]
Specific activity in Arthrobacter sp.: 11.9 µmol/min/mg [Jong 1986]
Localisation in Arthrobacter sp.: soluble [Jong 1986]
Subunits in Arthrobacter sp.: dimer (2 * 58600, SDS-PAGE) [Jong 1986]
Molecular weight in Arthrobacter sp.: 58600 Da (2 * 58600, SDS-PAGE) [Jong 1986]; 112000 Da (gel filtration) [Jong 1986]
pH optimum in Arthrobacter sp.: 7-8.3 (pyridoxine + O2, Tris buffer, phosphate buffer) [Jong 1986]
pH range in Arthrobacter sp.: 6.4-9.5 (activity at pH 9.5 in Tris is about 70% of that at pH 7.3 while activities at pH 6.4 and pH 6.0 in phosphate buffer are about 75% and 0% respectively of that at pH 7.3) [Jong 1986]

Protein in Pseudomonas sp.: IA [Sundaram 1969]
Substrates and products in Pseudomonas sp.: pyridoxamine + acceptor -> 4-aminomethyl-5-formyl-2-methylpyridin-3-ol + reduced acceptor (low activity) [Sundaram 1969]; pyridoxine + acceptor -> isopyridoxal + reduced acceptor (highly specific for pyridoxine) [Sundaram 1969]; pyridoxine + acceptor -> isopyridoxal + reduced acceptor (not: O2) [Sundaram 1969]; pyridoxine + acceptor -> isopyridoxal + reduced acceptor (acceptor: 2,6-dichlorophenolindophenol) [Sundaram 1969]
Cofactors in Pseudomonas sp.: FAD (flavoprotein, FAD-dependent) [Sundaram 1969]
Inhibitors (-) in Pseudomonas sp.: not inhibited by alpha,alpha'-dipyridyl, o-, m- or p-phenanthroline [Sundaram 1969]; p-chloromercuribenzoate [Sundaram 1969]
KM in Pseudomonas sp.: 0.48 mM for pyridoxine [Sundaram 1969]
pH optimum in Pseudomonas sp.: 5.5 [Sundaram 1969]
pH range in Pseudomonas sp.: 5-7 (pH 5.0: about 30% of activity maximum, pH 7.0: 17% of activity maximum) [Sundaram 1969]
Purification in Pseudomonas sp.: partial [Sundaram 1969]

Protein in Pseudomonas sp. IA: IA [Sundaram 1969]
Substrates and products in Pseudomonas sp. IA: pyridoxamine + acceptor -> 4-aminomethyl-5-formyl-2-methylpyridin-3-ol + reduced acceptor (low activity) [Sundaram 1969]; pyridoxine + acceptor -> isopyridoxal + reduced acceptor (highly specific for pyridoxine) [Sundaram 1969]; pyridoxine + acceptor -> isopyridoxal + reduced acceptor (not: O2) [Sundaram 1969]; pyridoxine + acceptor -> isopyridoxal + reduced acceptor (acceptor: 2,6-dichlorophenolindophenol) [Sundaram 1969]

References:
[Sundaram 1969] Sundaram, T.K.; Snell, E.E. The bacterial oxidation of vitamin B6. V. The enzymatic formation of pyridoxal and isopyridoxal from pyridoxine (1969), J. Biol. Chem., 244, 2577-2584.
[Jong 1986] Jong, Y.J.; Nelson, M.J.K.; Snell, E.E. Enzymes of vitamin B6 degradation. Purification and properties of pyridoxine 5-dehydrogenase (oxidase) (1986), J. Biol. Chem., 261, 15102-15105.